# EWSR1 (EWS RNA binding protein 1)

Organism: Homo sapiens
Source: TRRUST v2
Content: regulatory links found by sentence-based text mining and checked by hand

Activated targets (2):
- MITF (melanocyte inducing transcription factor): PMID 12966428
- TERT (telomerase reverse transcriptase): PMID 14678994

Repressed targets (2):
- PHLDA1 (pleckstrin homology like domain family A member 1): PMID 22323082
- TGFBR2 (transforming growth factor beta receptor 2): PMID 10508522

Targets, direction not stated (5):
- NR0B1 (nuclear receptor subfamily 0 group B member 1): PMID 18591936
- CCK (cholecystokinin): PMID 17438102
- EGR2 (early growth response 2): PMID 22327514
- ATF1 (activating transcription factor 1): PMID 9569031
- POU4F1 (POU class 4 homeobox 1): PMID 15021903
